Organism: Bos taurus
Type: enzyme
EC: 3.1.3.16, 3.1.3.48
General function: Signal transduction mechanisms
Specific function: Inactivates MAP kinases. Has a specificity for the ERK family. Plays an important role in alleviating chronic postoperative pain. Necessary for the normal dephosphorylation of the long-lasting phosphorylated forms of spinal MAPK1/3 and MAP kinase p38 induced by peripheral surgery, which drives the resolution of acute postoperative allodynia. Also important for dephosphorylation of MAPK1/3 in local wound tissue, which further contributes to resolution of acute pain.

Pathways
CD40L Signalling Pathway (SMP0120942)

Associated metabolites
L-Tyrosine; Phosphate

Protein: Dual specificity protein phosphatase 6 (gene DUSP6, UniProt Q2KJ36, BMDBP00206)